Selenocysteinyl-tRNA(Sec) biosynthesis in Blochmanniella floridana

Class: Aminoacyl-tRNA biosynthesis

Sub-pathway: L-seryl-tRNA(Sec) from L-serine and tRNA(Sec)
Step 1 of 1: Serine--tRNA ligase, gene serS (Bfl384), UniProt Q7VR39, EC 6.1.1.11
  tRNA(Ser) + L-serine + ATP = L-seryl-tRNA(Ser) + AMP + diphosphate + H(+) [RHEA:12292]
  tRNA(Sec) + L-serine + ATP = L-seryl-tRNA(Sec) + AMP + diphosphate + H(+) [RHEA:42580]
  Location: Cytoplasm
  Function: Catalyzes the attachment of serine to tRNA(Ser). Is also able to aminoacylate tRNA(Sec) with serine, to form the misacylated tRNA L-seryl-tRNA(Sec), which will be further converted into selenocysteinyl-tRNA(Sec).
  Evidence for the pathway: by sequence model
